Organism: Streptococcus pneumoniae (strain Taiwan19F-14)

Sub-pathway: L-seryl-tRNA(Sec) from L-serine and tRNA(Sec)
Step 1 of 1: Serine--tRNA ligase, gene serS (SPT_0448), UniProt C1CPS1, EC 6.1.1.11
  tRNA(Ser) + L-serine + ATP = L-seryl-tRNA(Ser) + AMP + diphosphate + H(+) [RHEA:12292]
  tRNA(Sec) + L-serine + ATP = L-seryl-tRNA(Sec) + AMP + diphosphate + H(+) [RHEA:42580]
  Location: Cytoplasm
  Function: Catalyzes the attachment of serine to tRNA(Ser). Is also able to aminoacylate tRNA(Sec) with serine, to form the misacylated tRNA L-seryl-tRNA(Sec), which will be further converted into selenocysteinyl-tRNA(Sec).
  Evidence for the pathway: by sequence model

Pathway: selenocysteinyl-tRNA(Sec) biosynthesis (aminoacyl-trna biosynthesis) in Streptococcus pneumoniae (strain Taiwan19F-14).
